UFD1: pathway-derived functional interactions
Reactome functional interaction network. Organism: Homo sapiens.

- UFD1 is functionally linked, without direction, to [same complex, shared input] CUL3, KEAP1, NFE2L2, PCNA, POLH, RBX1, RFC1, RFC2, RFC3, RFC4, RFC5, RPA1, RPA2, RPA3, RPS27A, SPRTN, UBA52, UBB, UBC, UBXN7, USP13.
- UFD1 is functionally linked, without direction, to [same complex] NPLOC4, SKP2, VCP.